(3R)-3-hydroxy-L-tryptophan (cpd47734) in ModelSEED biochemistry

formula C11H12N2O3, charge 0, mass 220.227; SMILES [NH3+][C@H](C(=O)[O-])[C@H](O)c1c[nH]c2ccccc12; InChIKey ITFHGBKXKUVKBW-VHSXEESVSA-N

Synonyms: threo-beta-hydroxy-L-tryptophan

MetaCyc CPD-23661

Formed in:
- H2O + (2S)-2-amino-3-[(3Z)-indol-3-ylidene]propanoate <=> (3R)-3-hydroxy-L-tryptophan (rxn59969)
Consumed in:
- H2O + O2 + H+ + (3R)-3-hydroxy-L-tryptophan => CO2 + NH3 + H2O2 + 3-Indoleglycolaldehyde (rxn59057)